One subsystem of Bordbar2011_TissueSpecific-Myocyte_MetablicNetwork (BioModels MODEL1111070002), a genome-scale metabolic model of Homo sapiens: 4 reactions and 2 genes.

1. ATP maintenance requirment, EC 3.6.1.15, 3.6.1.3, 3.6.1.5
   ATP + H2O => ADP + H+ + Phosphate  (cytoplasm)

2. Nucleoside triphosphate pyrophosphorylase (atp)
   ATP + H2O => AMP + H+ + Diphosphate  (mitochondrion)

3. inorganic triphosphatase, EC 3.6.1.25
   H2O + Inorganic triphosphate => H+ + Phosphate + Diphosphate  (cytoplasm)

4. NAD(P) transhydrogenase
   H+ [cytoplasm] + NADH [mitochondrion] + NADP+ [mitochondrion] => H+ [mitochondrion] + NAD+ [mitochondrion] + NADPH [mitochondrion]
   Genes: NM_182977.1 or NM_012343.2

Subsystem: Other